Receptor: Cav1
Organism: Mus musculus
Protein name: Caveolin-1

Ligands in cell-cell communication lists:
- App (Amyloid-beta precursor protein): listed by Baccin 2020, Cain 2020, CellTalkDB, OmniPath ligrecextra, Skelly 2018; membrane ligand; curators' verdict: incorrect; PMID 9553108, 16189514
- Egf (Pro-epidermal growth factor): listed by Cain 2020, CellTalkDB, LIANA mouse consensus, OmniPath ligrecextra, Skelly 2018; stimulation; PMID 19641024, 32196115
- Gnai2 (Guanine nucleotide-binding protein G(i) subunit alpha-2): listed by Cain 2020, CellTalkDB, LIANA mouse consensus, OmniPath ligrecextra, Skelly 2018; PMID 8621645
- Hras (GTPase HRas): listed by Cain 2020, CellTalkDB, LIANA mouse consensus, OmniPath ligrecextra, Skelly 2018; PMID 8621645
- Icam1 (Intercellular adhesion molecule 1): listed by Cain 2020, LIANA mouse consensus, OmniPath ligrecextra, Skelly 2018; PMID 32196115
- Ptgs2 (Prostaglandin G/H synthase 2): listed by Cain 2020, LIANA mouse consensus, OmniPath ligrecextra, Skelly 2018; PMID 11432874, 24089527, 16189514, 19960513
- Tgfb1 (Transforming growth factor beta-1 proprotein): listed by Cain 2020, LIANA mouse consensus, OmniPath ligrecextra, Skelly 2018; PMID 32196115, 31382626, 21829547
- Bst1 (ADP-ribosyl cyclase/cyclic ADP-ribose hydrolase 2): listed by Cain 2020, LIANA mouse consensus, Skelly 2018
- Ccn1 (CCN family member 1): listed by Cain 2020, OmniPath ligrecextra, Skelly 2018; PMID 32196115
- Bsg (Basigin): listed by CellTalkDB, ConnectomeDB2025; inferred from the human pair; PMID 20674741, 15201341
- Igfbp5 (Insulin-like growth factor-binding protein 5): listed by CellTalkDB, ConnectomeDB2025; inferred from the human pair; PMID 20345844
- A0A0R4J190: listed by OmniPath ligrecextra; PMID 11866528
- Scube2 (Signal peptide, CUB and EGF-like domain-containing protein 2): listed by ConnectomeDB2025; inferred from the human pair; PMID 19480626
- Shh (Sonic hedgehog protein): listed by CellTalkDB; PMID 19139721